The relationship between genotypes and phenotypes of the nucleotide excision repair pathway and risk of SCCHN
DNA repair phenotype and cancer susceptibility—A mini review. Chunying Li, et al. Int J Cancer. ;124(5):999-1007. PMC4349428, F2

The relationship between genotypes and phenotypes of the nucleotide excision repair pathway and risk of SCCHN. The numbers on the right are for the common tagging SNPs of each of the 8 core NER genes. NER, nucleotide excision repair; SNP, single nucleotide polymorphism; DRC, DNA repair capacity; SCCHN, squamous cell carcinoma of the head and neck. [Color figure can be viewed in the online issue, which is available at www.interscience.wiley.com.]

Candidate Homo sapiens genes, from OCR of the figure and alias matching: ERCC1, XPA, XPC
